carnosine biosynthesis

Organism: Homo sapiens
Source: HumanCyc (gene list; steps from MetaCyc)

Identifier: PWY66-420
Pathway class: Metabolic Regulator Biosynthesis
Linked pathways: β-alanine -> uracil degradation I (reductive)
Expected taxonomic range: Mammalia

Steps:
1. β-alanine + L-histidine + ATP => H+ + carnosine + ADP + phosphate (EC 6.3.2.11; CARNOSINE-SYNTHASE-RXN)
   enzyme: carnosine synthase, encoded by CARNS1

Genes (1): CARNS1
